Glu-tRNA(Gln) (cpd12828) in ModelSEED biochemistry

formula C33H41N12O27P4R, charge -4, mass 785.0; SMILES *OP(=O)([O-])OC[C@H]1O[C@@H](n2ccc(N)nc2=O)[C@H](O)[C@@H]1OP(=O)([O-])OC[C@H]1O[C@@H](n2ccc(N)nc2=O)[C@H](O)[C@@H]1OP(=O)([O-])OC[C@H]1O[C@@H](n2cnc3c(N)ncnc32)[C@H](OC(=O)[C@@H]([NH3+])CCC(=O)OP(=O)([O-])[O-])[C@@H]1O

Synonyms: Glutamyl-tRNA(Gln); L-Glutamyl-tRNA(Gln); L-glutamyl-tRNA(Gln); a 5-phosphooxy-L-glutamyl-[tRNAGln]; an L-glutamyl-tRNA(gln)

KEGG C06112; MetaCyc 5-Phosphooxy-L-glutamyl-tRNAGlln; BiGG glutrna_gln

Formed in:
- ATP + L-Glutamate + tRNA(Gln) <=> PPi + AMP + Glu-tRNA(Gln) (rxn06436, EC 6.1.1.24)
- ADP + Phosphate + L-Glutamate + Gln-tRNA(Gln) <=> ATP + L-Glutamine + Glu-tRNA(Gln) (rxn06520, EC 6.3.5.7)
- ATP + L-Glutamate + tRNA-Glu <=> PPi + AMP + Glu-tRNA(Gln) (rxn53088)
- ATP + L-glutamyl-tRNAGln <=> ADP + Glu-tRNA(Gln) (rxn57019)
Consumed in:
- H2O + ATP + L-Glutamine + Glu-tRNA(Gln) <=> ADP + Phosphate + L-Glutamate + H+ + Gln-tRNA(Gln) (rxn10534, EC 6.3.5.7)
- Glu-tRNA(Gln) <=> tRNA(Gln) + C00025_biomass (rxn31642)
- ATP + Glu-tRNA(Gln) <=> ADP + 5-phosphooxy-L-glutamyl-tRNA(Gln) (rxn54372)
- NH3 + Glu-tRNA(Gln) <=> Phosphate + H+ + Charged-GLN-tRNAs (rxn58735)